MICROSPORE
Arabidopsis thaliana, PlantGSEA

PO:0020048 microspore

Collection: other

Genes (23):
- IMPA-8 (importin alpha isoform 8)
- HIK (ATP binding microtubule motor family protein)
- BGAL7 (beta-galactosidase 7)
- INP1 (transcription factor)
- TPLATE (ARM repeat superfamily protein)
- BCP1 (homolog of Brassica campestris pollen protein 1)
- UND (Eukaryotic aspartyl protease family protein)
- HOG1 (S-adenosyl-L-homocysteine hydrolase)
- AT5G10560 (Glycosyl hydrolase family protein)
- BGAL15 (beta-galactosidase 15)
- ADK2 (adenosine kinase 2)
- CYP703A2 (cytochrome P450, family 703, subfamily A, polypeptide 2)
- TES (ATP binding microtubule motor family protein)
- ADK1 (dual specificity kinase 1)
- AT5G42190 (E3 ubiquitin ligase SCF complex subunit SKP1/ASK1 family protein)
- HTR12 (Histone superfamily protein)
- PI4K GAMMA 1 (phosphoinositide 4-kinase gamma 1)
- SKP1 (S phase kinase-associated protein 1)
- RHF1A (RING-H2 group F1A)
- LBD27 (LOB domain-containing protein 27)
- SWEET8 (Nodulin MtN3 family protein)
- QRT3 (Pectin lyase-like superfamily protein)
- SAHH2 (S-adenosyl-l-homocysteine (SAH) hydrolase 2)
